MNXR106290: Mitochondrial Carrier (MC)

Reaction: PMF (MNXM01) [side 1] + L-citrulline (MNXM732471) [side 2] + L-arginine (MNXM739527) [side 1] = PMF (MNXM01) [side 2] + L-citrulline (MNXM732471) [side 1] + L-arginine (MNXM739527) [side 2]
Mass and charge balanced. Transport between compartments.
Compounds:
- PMF (MNXM01; mnx:PMF), H, charge 1, SMILES [H+]
- L-citrulline (MNXM732471; chebi:57743), C6H13N3O3, charge 0, SMILES NC(=O)NCCC[C@H]([NH3+])C(=O)[O-]
- L-arginine (MNXM739527; chebi:32682), C6H15N4O2, charge 1, SMILES NC(=[NH2+])NCCC[C@H]([NH3+])C(=O)[O-]
EC numbers: 2.A.29.19.1

The same reaction in each source database:
- BiGG r2411 (Mitochondrial Carrier (MC)): L-Citrulline [cytosol] + L-Arginine [mitochondrion] + H+ [mitochondrion] = L-Arginine [cytosol] + H+ [cytosol] + L-Citrulline [mitochondrion]
